Iars1 (MGI:MGI:2145219)
GO-CAM causal activity model. Organism: Mus musculus.

Annotated activities:
- Iars1 has isoleucine-tRNA ligase activity [GO_REF:0000008]
- Iars1 acts causally upstream of or within tRNA aminoacylation for protein translation [GO_REF:0000008]
Other statements:
- Iars1 (located in cytoplasm) [GO_REF:0000008]